TBXA2R (Homo sapiens): relations recorded in PhosphoSitePlus

TBXA2R has its phosphorylation controlled by GRK2 [PMID 10085139, 16956790]; GRK3 [PMID 10085139, 16956790]; PRKACA [PMID 7961988, 10827090, 11389883, 12147288, 12370102, 14530262 and 13 more]; PRKCA [PMID 7961988, 9054415, 9560198, 9915793, 10827090, 11015313 and 18 more]; PRKG1 [PMID 9560198, 9915793, 11516166, 12147288, 12370102, 14530262 and 12 more].